Transport Inner Membrane in Escherichia coli UTI89
Subsystem of iUTI89_1310, a genome-scale metabolic model of Escherichia coli UTI89. It holds 9 reactions and 6 genes.

1. Tartrate facilitated transport periplasm
   L-tartrate [periplasm] <=> L-tartrate [cytosol]

2. Salmochelin S4 transport via ABC system periplasm
   ATP [cytosol] + H2O [cytosol] + Salmochelin-S4 [cytosol] => ADP [cytosol] + H+ [cytosol] + Phosphate [cytosol] + Salmochelin-S4 [periplasm]
   Genes: iroC

3. Aminoimidazole riboside facilitated transport periplasm
   Aminoimidazole-riboside [periplasm] <=> Aminoimidazole-riboside [cytosol]

4. L cystine uptake via ABC system periplasm, EC 3.6.3.21
   ATP [cytosol] + L Cystine [periplasm] + H2O [cytosol] => ADP [cytosol] + L Cystine [cytosol] + H+ [cytosol] + Phosphate [cytosol]

5. Oxaloacetate transport via proton symport 2 H  periplasm
   2 H+ [periplasm] + Oxaloacetate [periplasm] => 2 H+ [cytosol] + Oxaloacetate [cytosol]
   Genes: dctA

6. Cellobiose transport via PEPPyr  periplasm
   Cellobiose [periplasm] + Phosphoenolpyruvate [cytosol] => Cellobiose 6 phosphate [cytosol] + Pyruvate [cytosol]
   Genes: UTI89_C1754 and UTI89_C1755 and UTI89_C1756

7. Salicin transport via PEPPyr  periplasm
   Phosphoenolpyruvate [cytosol] + Salicin [periplasm] => Pyruvate [cytosol] + Salicin 6-phosphate [cytosol]
   Genes: UTI89_C1754 and UTI89_C1755 and UTI89_C1756

8. Enterochelin transport2 via ABC system periplasm
   ATP [cytosol] + Enterochelin [cytosol] + H2O [cytosol] => ADP [cytosol] + Enterochelin [periplasm] + H+ [cytosol] + Phosphate [cytosol]
   Genes: iroC

9. 4 hydroxyphenylacetate transport in via proton symport periplasm
   4-Hydroxyphenylacetate [periplasm] + H+ [periplasm] => 4-Hydroxyphenylacetate [cytosol] + H+ [cytosol]
   Genes: yfaV

Genes: iroC, dctA, UTI89_C1754, UTI89_C1755, UTI89_C1756, yfaV